Proposed crosstalk pathway between A2AR signaling and Semas
Adenosine A2A receptor (A2AR) stimulation modulates expression of semaphorins 4D and 3A, regulators of bone homeostasis. Aránzazu Mediero, et al. FASEB J. 2018 Jul;32(7):3487-3501. PMC5998975, F8

Proposed crosstalk pathway between A2AR signaling and Semas. Activation of A2AR in osteoclast (OC) precursors directly inhibits osteoclast differentiation and blocks Sema4D secretion. In osteoblast (OB) precursors, A2AR activations promotes Sema3A activation and secretion; alters cytoskeleton signaling, RANKL, and OPG secretion; and promotes Wnt signaling to promote osteoblast differentiation and inhibit osteoclast differentiation. ERBB2, receptor tyrosine-protein kinase erbB-2; INSR, insulin receptor; ITAM, immunoreceptor tyrosine-based activation motif; TREM2, triggering receptor expressed on myeloid cells 2.

Candidate Homo sapiens genes, from OCR of the figure and alias matching: SEMA4D, ERBB2, RHOA, SEMA3A
